Compound: UDP-2-acetamido-2-deoxy-alpha-D-galacturonamide
KEGG compound C22245
Also called: UDP-GalNAcAN

[Properties]
* Formula: C17H26N4O17P2
* Exact mass: 620.0768
* Mol weight: 620.35

[Reactions]
* UDP-N-acetyl-D-galactosaminuronic acid + ATP + L-Glutamine + H2O <=> UDP-2-acetamido-2-deoxy-alpha-D-galacturonamide + AMP + L-Glutamate + Diphosphate (R12590, EC 6.3.5.-)

[Pathways]
* O-Antigen nucleotide sugar biosynthesis (map00541)
* Metabolic pathways (map01100)
* Biosynthesis of nucleotide sugars (map01250)

[Classification]
* Nucleotide sugars [br08020.html] > Monosaccharides vs nucleotides
